Pathway: chorismate biosynthesis
Organism: Nitrosospira multiformis (strain ATCC 25196 / NCIMB 11849 / C 71)

Class: Metabolic intermediate biosynthesis

Sub-pathway: chorismate from D-erythrose 4-phosphate and phosphoenolpyruvate
Step 2 of 7: 3-dehydroquinate synthase, gene aroB (Nmul_A0703), UniProt Q2YB61, EC 4.2.3.4
  7-phospho-2-dehydro-3-deoxy-D-arabino-heptonate = 3-dehydroquinate + phosphate [RHEA:21968]
  Cofactors: Co(2+), Zn(2+), NAD(+)
  Location: Cytoplasm
  Function: Catalyzes the conversion of 3-deoxy-D-arabino-heptulosonate 7-phosphate (DAHP) to dehydroquinate (DHQ).
  Evidence for the pathway: by sequence model
Step 4 of 7: Shikimate dehydrogenase (NADP(+)), gene aroE (Nmul_A0538), UniProt Q2YBM5, EC 1.1.1.25
  shikimate + NADP(+) = 3-dehydroshikimate + NADPH + H(+) [RHEA:17737]
  Evidence for the pathway: by sequence model
Step 5 of 7: Shikimate kinase, gene aroK (Nmul_A0652), UniProt Q2YBB2, EC 2.7.1.71
  shikimate + ATP = 3-phosphoshikimate + ADP + H(+) [RHEA:13121]
  Cofactors: Mg(2+)
  Location: Cytoplasm
  Evidence for the pathway: by sequence model
Step 7 of 7: Chorismate synthase, gene aroC (Nmul_A1958), UniProt Q2Y7L8, EC 4.2.3.5
  5-O-(1-carboxyvinyl)-3-phosphoshikimate = chorismate + phosphate [RHEA:21020]
  Cofactors: FMNH2
  Evidence for the pathway: by sequence model
